Organism: Arabidopsis thaliana
Source: PlantGSEA

Genes (420):
ABCI17, ACA.l, ACA1, ACA11, ACA2, ACD6, ADR1-L1, ADT4, ALA1, ALP, AOX1A, AP4.3A, APK2A, APK2B, ARCK1, AT1G02360, AT1G03370, AT1G07520, AT1G10340, AT1G10410, AT1G10720, AT1G11050, AT1G11330, AT1G13470, AT1G13750,
AT1G15890, AT1G16260, AT1G16670, AT1G17600, AT1G17610, AT1G18390, AT1G18900, AT1G20100, AT1G20310, AT1G21380, AT1G23710, AT1G24140, AT1G25390, AT1G25550, AT1G27100, AT1G30640, AT1G33600, AT1G34420, AT1G34750, AT1G35210, AT1G35350, AT1G35710, AT1G50740, AT1G51620, AT1G55450,
AT1G57630, AT1G59910, AT1G66090, AT1G66880, AT1G67470, AT1G67800, AT1G69550, AT1G69730, AT1G69840, AT1G70740, AT1G70750, AT1G72900, AT1G72940, AT1G74300, AT1G74330, AT1G74360, AT1G74440, AT1G75860, AT1G76970, AT1G77220, AT1G77250, AT1G78620, AT2G19130, AT2G19710, AT2G20420,
AT2G23200, AT2G23680, AT2G24600, AT2G25460, AT2G25510, AT2G26190, AT2G26440, AT2G26600, AT2G27660, AT2G31740, AT2G31820, AT2G31990, AT2G32020, AT2G32030, AT2G32160, AT2G39360, AT2G39650, AT2G40270, AT2G41090, AT2G41640, AT2G41730, AT2G44420, AT3G01830, AT3G04480, AT3G09020,
AT3G09490, AT3G09830, AT3G09870, AT3G14840, AT3G15710, AT3G19010, AT3G25610, AT3G28450, AT3G28480, AT3G28940, AT3G29075, AT3G44630, AT3G46110, AT3G46600, AT3G46930, AT3G47570, AT3G48640, AT3G50140, AT3G53810, AT3G54150, AT3G56050, AT3G57070, AT3G57630, AT3G60420, AT3G62780,
AT4G00955, AT4G01090, AT4G01610, AT4G01700, AT4G02200, AT4G08850, AT4G11000, AT4G12070, AT4G12790, AT4G13180, AT4G17720, AT4G18250, AT4G18950, AT4G19510, AT4G20830, AT4G22530, AT4G22980, AT4G23610, AT4G24970, AT4G25030, AT4G25210, AT4G25900, AT4G25940, AT4G27280, AT4G28400,
AT4G29050, AT4G29780, AT4G30060, AT4G30600, AT4G31000, AT4G32060, AT4G33920, AT4G36550, AT4G38550, AT4G39670, AT4G39830, AT5G03320, AT5G03350, AT5G05190, AT5G05300, AT5G06750, AT5G07910, AT5G11250, AT5G12940, AT5G20050, AT5G22690, AT5G24810, AT5G25050, AT5G25440, AT5G25930,
AT5G36930, AT5G38210, AT5G39020, AT5G39030, AT5G39670, AT5G39940, AT5G41180, AT5G42050, AT5G44290, AT5G44820, AT5G45480, AT5G45510, AT5G46520, AT5G46910, AT5G47070, AT5G49760, AT5G51190, AT5G52540, AT5G52750, AT5G52760, AT5G54860, AT5G55450, AT5G56260, AT5G58120, AT5G60270,
AT5G61820, AT5G62570, AT5G62620, AT5G63410, AT5G63490, AT5G65290, AT5G67340, ATCSLA15, AtIPCS2, ATPMEPCRB, ATSYTF, B120, BAP1, BCS1, BGLU10, BGLU11, BIR1, BON1, CAD1, CALS1, CAX2, CBL1, CBP60G, CCR3, CDPK1,
CERK1, CES101, CHB3, CIPK2, CK1, CML37, CNBT1, CNGC10, CNGC13, COBL5, CPK1, CPK4, CPK5, CPK6, CRCK3, CRK10, CRK11, CRK14, CRK19, CRK2, CRK3, CRK4, CRK41, CRLK2, CRT3,
CST, CW9, CYP707A3, CYP72A8, CYP81D8, CYP81F2, DA1, DAR3, DGK7, DLAH, DMR6, DUR3, ECS1, EDA16, EDA39, EDS1, EFR, ERO1, EXO70B2, EXO70D3, EXO70E1, EXO70E2, FC1, FH4, FRUCT5,
FUT4, GATL2, GCH, GGT1, GK-1, GLIP5, GLR2.7, GLT1, GRXS13, GSTU11, GSTU24, GSTU4, HEMA2, HIR2, HR4, HSF A4A, HSPRO2, IDD1, IGMT2, IGMT4, J2, Kin3, LHT7, LPR2, LURP1,
LYK4, LYK5, MAPKKK9, MDHAR, MEK1, MKK2, MKK4, MLO2, MNS3, MOS14, MPK11, MPK3, MSS1, MUB4, MUR4, MYB15, MYB51, NAC036, NAC062, NAC090, NAD-ME2, NAK, NATA1, NDA2, NIMIN1,
NPR1, NPR3, NPR4, NRP1, NSL1, NUDT21, NUDT7, PAD4, PAH1, PAPP2C, PCC1, PEN2, PEN3, PFA-DSP3, PFK3, PGDH, PI4K GAMMA 4, PLA2A, PLC1, PLDGAMMA1, PLL4, PMZ, PSKR1, PTR6, PUB17,
PUB23, PUB24, RABA4C, RABH1c, RBOH F, RGLG4, RHA1, RK3, RLK, RLK1, RLP19, RLP23, RLP54, RPM1, rpoC2, RPP4, RPP5, S6K2, SAE1A, SAG101, SARD1, SDR3, SEC22, SIB1, SNAP33,
SNC1, SNC4, SOBIR1, SOT12, SR1, SRO1, SUMO3, SVL2, SYP121, SYP122, SYP32, SZF1, TAT3, TDR1, TEJ, TIP, TOPP9, TRP1, TUF, UGT74E2, UTR2, VPS2.1, VPS60.1, VRN5, VSR7,
WAK1, WAK2, WAKL2, WRKY15, WRKY25, WRKY33, WRKY38, WRKY46, WRKY48, WRKY54, WRKY58, WRKY6, WRKY70, WRR4, XBAT34, XLG2, XPO1A, ZAR1, ZAT11, ZF1

Set: KNOTH_COL-0_48H-DCA-TREATMENT_UP
Up-regulated in Col-0 after 48h DCA treatment (Table S3 PubmedID:19304930)
Collection: Literature
